15 reactions in ModelSEED biochemistry, ordered through shared intermediates.

1. O2 + Reduced flavin + Paspaline <=> H2O + H+ + Flavin + Terpendole E
  paspaline, NADPH:oxygen oxidoreductase, rxn41533
2. O2 + Reduced flavin + Terpendole E <=> H2O + H+ + Flavin + terpendole F
  unnamed reaction, rxn46401
3. O2 + Reduced flavin + terpendole F <=> 2 H2O + H+ + Flavin + Terpendole G
  terpendole F oxidase, rxn44319
4. O2 + Reduced flavin + Terpendole G <=> H2O + Formate + 2 H+ + Flavin + terpendole B
  unnamed reaction, rxn41970
5. 2 O2 + 2 Reduced flavin + terpendole B <=> 2 H2O + 2 H+ + 2 Flavin + terpendole I
  unnamed reaction, rxn41449
6. DMAPP + terpendole I <=> PPi + terpendole J
  terpendole I dimethylallyltransferase, rxn45382
7. 2 DMAPP + terpendole J => 2 PPi + 20,21-diprenylterpendole J
  terpendole J dimethylallyltransferase, rxn43218
8. 3 O2 + 3 Reduced flavin + 20,21-diprenylterpendole J <=> 4 H2O + 3 H+ + 3 Flavin + lolitrem E
  20,21-diprenylterpendole J oxidase, rxn48001
9. O2 + Reduced flavin + lolitrem E <=> 2 H2O + H+ + Flavin + lolitrem B
  unnamed reaction, rxn48133
10. 3 O2 + 3 Reduced flavin + 20,21-diprenylterpendole C <=> 4 H2O + 3 H+ + 3 Flavin + lolitrem B
  20,21-diprenylterpendole C oxidase, rxn40510; EC 1.14.14.-
11. 2 DMAPP + terpendole C => 2 PPi + 20,21-diprenylterpendole C
  terpendole C dimethylallyltransferase, rxn42806
12. O2 + Reduced flavin + terpendole J <=> 2 H2O + H+ + Flavin + terpendole C
  unnamed reaction, rxn46572
13. 3 O2 + 3 Reduced flavin + 20,21-diprenylterpendole I <=> 4 H2O + 3 H+ + 3 Flavin + lolitriol
  20,21-diprenylterpendole I monooxygenase, rxn46673
14. DMAPP + lolitriol <=> PPi + lolitrem E
  lolitriol dimethylallyltransferase, rxn47823
15. 2 DMAPP + terpendole I => 2 PPi + 20,21-diprenylterpendole I
  terpendole I dimethylallyltransferase, rxn47343

These steps belong to the MetaCyc pathway lolitrem B biosynthesis.
Classes: Diterpenoid Biosynthesis; Terpenoid Biosynthesis; Secondary Metabolite Biosynthesis